OR51T1 (olfactory receptor, family 51, subfamily T, member 1)
Signalling relations curated in SPIKE. Organism: Homo sapiens.

- Member of: Olfactory receptors-F51 (family)